Molecular mechanisms of ferroptosis and disulfidptosis
Disulfidptosis in tumor progression. Senlin Wan, et al. Cell Death Discov. 2025;11(NA). PMC12038022, F2

In the left panel, Fe3+ bound to TF and binds to TfR1 on the cell membrane to enter the cell by endocytosis. Excess iron can directly lead to ferroptosis, and ROS is also produced, which promotes the peroxidation of PUFAs on cell membranes. GPX4 can inhibit ferroptosis by reducing lipid peroxidation. As shown in the figure on the right, glucose starvation leads to high uptake of cystine and reduced cysteine, NADPH depletion and disulfide stress due to intracellular accumulation of disulfides, which activates the Rac-WRC-Arp2/3 signaling pathway, leading to disulfide bond abnormalities in actin cytoskeletal proteins and disulfidptosis

Automatic matches of the figure's words to Homo sapiens gene names (unchecked): TFRC, SLC7A11, NUBPL, NDUFA2, LRPPRC, OXSM, GYS1, SLC3A2, RPN1, STEAP3, GPX4, ACSL4, LPCAT3, POR, NCKAP1
